EC 2.3.1.333: 3-oxoglutarate synthase

Class: Transferases (EC 2.-.-.-) > Acyltransferases (EC 2.3.-.-) > Transferring groups other than amino-acyl groups (EC 2.3.1.-)
Reaction catalysed:
- 2 malonyl-CoA + H2O = 3-oxoglutarate + CO2 + 2 CoA
Rhea reactions: 2 malonyl-CoA + H2O = 3-oxoglutarate + CO2 + 2 CoA (RHEA:85355)
Comments:
- The enzyme has been isolated from the plants Erythroxylum novogranatense and Atropa belladonna, and is widely distributed in Solanaceae and Erythroxylaceae plants, where it is involved in the biosynthesis of tropane alkaloids.
- The enzyme has also been isolated from the club-moss Huperzia serrata, and by implication is likely present in other Lycopodiaceae plants, where it is involved in the biosynthesis of lycopodium alkaloids.
Pathways recorded on its proteins:
- Alkaloid biosynthesis; tropane alkaloid biosynthesis (11)

Swiss-Prot proteins (11 in 8 organisms):
- Anisodus acutangulus: OGAS (A0A5J6BTZ3)
- Atropa belladonna (Belladonna) (Deadly nightshade): OGAS (A0A3G4RHW3)
- Datura stramonium (Jimsonweed) (Common thornapple): OGAS (A0A5J6BTX3)
- Erythroxylum coca (Coca plant): OGAS1 (A0A9E9KUU8), OGAS2 (A0A9E9KUW1)
- Erythroxylum novogranatense (Peruvian coca) (Erythroxylum coca var. novogranatense): OGAS1 (A0AAV8SXN4), OGAS2 (A0AAV8SIN5)
- Huperzia serrata (Toothed club-moss) (Lycopodium serratum): OGAS (P0DXK5)
- Phlegmariurus cryptomerinus (Tropical firmoss) (Huperzia cryptomerina): OGAS (P0DXK6)
- Phlegmariurus tetrastichus (Tropical firmoss) (Lycopodium tetrastichum): PIKS1 (A0A8F1NN87), PIKS2 (A0A8F1NN98)
